RHEA:81607: a 5-methylcytidine in tRNA + 2-oxoglutarate + O2 = a 5-hydroxymethylcytidine in tRNA + succinate + CO2

Participants:
- a 5-methylcytidine in tRNA: GENERIC:15827; reactive part 5-methylcytidine 5'-phosphate residue (CHEBI:74483)
- 2-oxoglutarate [2-oxoglutarate(2−)]: CHEBI:16810; formula C5H4O5, charge -2; SMILES O=C([O-])CCC(=O)C(=O)[O-]
- O2 [dioxygen]: CHEBI:15379; formula O2, charge 0; SMILES O=O
- a 5-hydroxymethylcytidine in tRNA: GENERIC:19719; reactive part a 5-hydroxymethylcytidine 5'-phosphate residue (CHEBI:231968)
- succinate [succinate(2−)]: CHEBI:30031; formula C4H4O4, charge -2; SMILES O=C([O-])CCC(=O)[O-]
- CO2 [carbon dioxide]: CHEBI:16526; formula CO2, charge 0; SMILES O=C=O
Reaction SMILES (left to right): *O[C@H]1[C@@H](O)[C@H](N2C=C(C)C(N)=NC2=O)O[C@@H]1COP(*)(=O)[O-].O=C([O-])CCC(=O)C(=O)[O-].O=O>>*O[C@H]1[C@@H](O)[C@H](N2C=C(CO)C(N)=NC2=O)O[C@@H]1COP(*)(=O)[O-].O=C([O-])CCC(=O)[O-].O=C=O
Status: approved, chemically balanced.

Literature: PMID:33199375, PMID:33230319
